MNXR110936: acetyl-CoA:taxan-10beta-ol O-acetyltransferase

Reaction: acetyl-CoA (MNXM1104266) + 10-deacetyltaxuyunnanin C (MNXM4246) = taxuyunnanin C (MNXM4837) + CoA (MNXM727276)
Mass and charge balanced.
Compounds:
- acetyl-CoA (MNXM1104266; chebi:57288), C23H34N7O17P3S, charge -4, SMILES CC(=O)SCCNC(=O)CCNC(=O)[C@H](O)C(C)(C)COP(=O)([O-])OP(=O)([O-])OC[C@H]1O[C@@H](N2C=NC3=C2N=CN=C3N)[C@H](O)[C@@H]1OP(=O)([O-])[O-]
- 10-deacetyltaxuyunnanin C (MNXM4246; chebi:11302), C26H38O7, charge 0, SMILES C=C1[C@@H](OC(C)=O)CC[C@@]2(C)C[C@H](O)C3=C(C)C[C@H](OC(C)=O)[C@@H]([C@@H](OC(C)=O)[C@H]12)C3(C)C
- taxuyunnanin C (MNXM4837; chebi:15208), C28H40O8, charge 0, SMILES C=C1[C@@H](OC(C)=O)CC[C@@]2(C)C[C@H](OC(C)=O)C3=C(C)C[C@H](OC(C)=O)[C@@H]([C@@H](OC(C)=O)[C@H]12)C3(C)C
- CoA (MNXM727276; chebi:57287), C21H32N7O16P3S, charge -4, SMILES CC(C)(COP(=O)([O-])OP(=O)([O-])OC[C@H]1O[C@@H](N2C=NC3=C2N=CN=C3N)[C@H](O)[C@@H]1OP(=O)([O-])[O-])[C@@H](O)C(=O)NCCC(=O)NCCS
EC numbers: 2.3.1.163 (10-hydroxytaxane O-acetyltransferase)

The same reaction in each source database:
- KEGG R07252 (acetyl-CoA:taxan-10beta-ol O-acetyltransferase): Acetyl-CoA + 10-Desacetyltaxuyunnanin C <=> CoA + Taxuyunnanin C
- MetaCyc 2.3.1.163-RXN: 10-deacetyltaxuyunnanin C + acetyl-CoA = taxuyunnanin C + coenzyme A
- Rhea 18837: 10-deacetyltaxuyunnanin C + acetyl-CoA = taxuyunnanin C + CoA
- ModelSEED rxn05018 (acetyl-CoA:taxan-10beta-ol O-acetyltransferase; 10-hydroxytaxane O-acetyltransferase; R07252; acetyl coenzyme A: 10-hydroxytaxane O-acetyltransferase): Acetyl-CoA + 10-Desacetyltaxuyunnanin C = CoA + Taxuyunnanin C
